Folic Acid
Sus scrofa, Comparative Toxicogenomics Database, MeSH D005492

Folic Acid deficiency results in increased activity of protein:
- CBS, GSR, SOD2 (PMID 16792574)

Folic Acid deficiency results in increased expression of mRNA:
- GSR, GSTA1 (PMID 16792574)

Folic Acid deficiency results in decreased activity of protein:
- SOD1 (PMID 16792574)

Folic Acid results in increased activity of protein:
- SOD2 (PMID 22889112)

Interactions in context:
- [Betaine co-treated with Folic Acid co-treated with Choline co-treated with Vitamin B 12] promotes the reaction [bisphenol A results in decreased expression of CAT protein] (PMID 29129240)
- [Betaine co-treated with Folic Acid co-treated with Choline co-treated with Vitamin B 12] results in increased expression of CAT mRNA (PMID 29129240)
- [Betaine co-treated with Folic Acid co-treated with Choline co-treated with Vitamin B 12] results in increased expression of CAT protein (PMID 29129240)
- [Ethanol co-treated with Folic Acid deficiency] results in increased activity of CBS protein (PMID 16792574)
- [Folic Acid co-treated with Glycine] results in decreased expression of CSF2 mRNA (PMID 14662146)
- [Ethanol co-treated with Folic Acid deficiency] results in increased activity of CTH protein (PMID 16792574)
- [Betaine co-treated with Choline co-treated with Vitamin B 12 co-treated with Folic Acid] results in increased expression of DNMT1 mRNA (PMID 28445388)
- [Betaine co-treated with Choline co-treated with Vitamin B 12 co-treated with Folic Acid] inhibits the reaction [bisphenol A results in decreased expression of DNMT3A mRNA] (PMID 28445388)
- [Betaine co-treated with Choline co-treated with Vitamin B 12 co-treated with Folic Acid] results in increased expression of DNMT3A mRNA (PMID 28445388)
- [Ethanol co-treated with Folic Acid deficiency] results in increased activity of GCLC protein (PMID 16792574)
- [Ethanol co-treated with Folic Acid deficiency] results in increased expression of GCLC mRNA (PMID 16792574)
- [Betaine co-treated with Folic Acid co-treated with Choline co-treated with Vitamin B 12] results in increased expression of GPX1 mRNA (PMID 29129240)
- [bisphenol A co-treated with [Betaine co-treated with Folic Acid co-treated with Choline co-treated with Vitamin B 12]] results in increased expression of GPX1 mRNA (PMID 29129240)
- [Ethanol co-treated with Folic Acid deficiency] results in increased activity of GSR protein (PMID 16792574)
- [Ethanol co-treated with Folic Acid deficiency] results in increased expression of GSR mRNA (PMID 16792574)
- [Ethanol co-treated with Folic Acid deficiency] results in increased activity of GSS protein (PMID 16792574)
- [Ethanol co-treated with Folic Acid deficiency] results in increased expression of GSS mRNA (PMID 16792574)
- [Ethanol co-treated with Folic Acid deficiency] results in increased expression of GSTA1 mRNA (PMID 16792574)
- [Betaine co-treated with Choline co-treated with Folic Acid co-treated with bisphenol A] results in increased methylation of GYS1 promoter (PMID 29065941)
- [Betaine co-treated with Choline co-treated with Folic Acid] results in decreased expression of GYS1 mRNA (PMID 29065941)
- [Betaine co-treated with Choline co-treated with Folic Acid] results in increased methylation of GYS1 promoter (PMID 29065941)
- [bisphenol A co-treated with Choline co-treated with Folic Acid co-treated with Betaine] results in decreased methylation of LDHA promoter (PMID 29065941)
- [Betaine co-treated with Choline co-treated with Vitamin B 12 co-treated with Folic Acid] results in increased expression of MTHFR mRNA (PMID 28445388)
- [Folic Acid co-treated with Glycine] results in decreased expression of PTGS1 (PMID 14662146)
- [Folic Acid co-treated with Glycine] results in increased expression of PTGS2 (PMID 14662146)
- [Betaine co-treated with Choline co-treated with Vitamin B 12 co-treated with Folic Acid] results in increased expression of SI mRNA (PMID 28445388)
- [Betaine co-treated with Choline co-treated with Vitamin B 12 co-treated with Folic Acid] inhibits the reaction [bisphenol A results in decreased expression of SLC15A1 mRNA] (PMID 28445388)
- [Betaine co-treated with Choline co-treated with Vitamin B 12 co-treated with Folic Acid] inhibits the reaction [bisphenol A results in decreased methylation of SLC15A1 promoter] (PMID 28445388)
- [Betaine co-treated with Choline co-treated with Vitamin B 12 co-treated with Folic Acid] results in increased expression of SLC15A1 mRNA (PMID 28445388)
- [Betaine co-treated with Choline co-treated with Vitamin B 12 co-treated with Folic Acid co-treated with bisphenol A] results in increased expression of SLC5A1 mRNA (PMID 28445388)
- [Betaine co-treated with Choline co-treated with Vitamin B 12 co-treated with Folic Acid] results in increased expression of SLC5A1 mRNA (PMID 28445388)
- [Betaine co-treated with Folic Acid co-treated with Choline co-treated with Vitamin B 12] results in increased expression of SOD1 mRNA (PMID 29129240)
- [Ethanol co-treated with Folic Acid deficiency] results in decreased activity of SOD1 protein (PMID 16792574)
- [Ethanol co-treated with Folic Acid deficiency] results in increased activity of SOD2 protein (PMID 16792574)

Effects on cell and tissue processes:
- [Betaine co-treated with Folic Acid co-treated with Choline co-treated with Vitamin B 12] results in increased cell redox homeostasis, in Liver (PMID 29129240)
- [[Betaine co-treated with Folic Acid co-treated with Choline co-treated with Vitamin B 12] results in increased cell redox homeostasis] which results in increased abundance of Antioxidants, in Liver (PMID 29129240)
- [bisphenol A co-treated with [Betaine co-treated with Folic Acid co-treated with Choline co-treated with Vitamin B 12]] results in increased cell redox homeostasis, in Fetal Blood (PMID 29129240)
- [[bisphenol A co-treated with [Betaine co-treated with Folic Acid co-treated with Choline co-treated with Vitamin B 12]] results in increased cell redox homeostasis] which results in increased abundance of Antioxidants, in Fetal Blood (PMID 29129240)
- [bisphenol A co-treated with [Betaine co-treated with Folic Acid co-treated with Choline co-treated with Vitamin B 12]] results in increased glutathione metabolic process, in Chorioallantoic Membrane (PMID 29129240)
- [[bisphenol A co-treated with [Betaine co-treated with Folic Acid co-treated with Choline co-treated with Vitamin B 12]] results in increased glutathione metabolic process] which results in increased abundance of Glutathione Disulfide, in Chorioallantoic Membrane (PMID 29129240)
- [Betaine co-treated with Choline co-treated with Folic Acid] results in decreased glycogen biosynthetic process, in Superficial Back Muscles (PMID 29065941)
- [Betaine co-treated with Folic Acid co-treated with Choline co-treated with Vitamin B 12] affects homocysteine metabolic process, in Blood (PMID 29129240)
- [[Betaine co-treated with Folic Acid co-treated with Choline co-treated with Vitamin B 12] affects homocysteine metabolic process] which results in decreased abundance of Homocysteine, in Blood (PMID 29129240)
- [Betaine co-treated with Choline co-treated with Vitamin B 12 co-treated with Folic Acid] inhibits the reaction [bisphenol A affects intestinal epithelial cell development], in Intestines, Jejunum (PMID 28445388)
- [Betaine co-treated with Choline co-treated with Folic Acid] inhibits the reaction [bisphenol A results in increased lactate biosynthetic process], in Superficial Back Muscles (PMID 29065941)
- Folic Acid affects lipid catabolic process, in Liver (PMID 22889112)
- [Folic Acid affects lipid catabolic process] which results in decreased abundance of Malondialdehyde, in Liver (PMID 22889112)
- [Betaine co-treated with Folic Acid co-treated with Choline co-treated with Vitamin B 12] inhibits the reaction [bisphenol A results in increased lipid oxidation], in Blood (PMID 29129240)
- [Betaine co-treated with Folic Acid co-treated with Choline co-treated with Vitamin B 12] inhibits the reaction [bisphenol A results in increased lipid oxidation], in Liver (PMID 29129240)
- [Betaine co-treated with Folic Acid co-treated with Choline co-treated with Vitamin B 12] inhibits the reaction [[bisphenol A results in increased lipid oxidation] which results in increased abundance of Malondialdehyde], in Blood (PMID 29129240)
- [Betaine co-treated with Folic Acid co-treated with Choline co-treated with Vitamin B 12] inhibits the reaction [[bisphenol A results in increased lipid oxidation] which results in increased abundance of Malondialdehyde], in Liver (PMID 29129240)
- [Betaine co-treated with Folic Acid co-treated with Choline co-treated with Vitamin B 12] inhibits the reaction [bisphenol A results in increased negative regulation of superoxide dismutase activity], in Fetal Blood (PMID 29129240)
- [Betaine co-treated with Folic Acid co-treated with Choline co-treated with Vitamin B 12] results in increased positive regulation of glutathione peroxidase activity, in Blood (PMID 29129240)
- [Betaine co-treated with Folic Acid co-treated with Choline co-treated with Vitamin B 12] results in increased positive regulation of glutathione peroxidase activity, in Liver (PMID 29129240)
- [Betaine co-treated with Folic Acid co-treated with Choline co-treated with Vitamin B 12] results in increased positive regulation of glutathione peroxidase activity, in Chorioallantoic Membrane (PMID 29129240)
- bisphenol A inhibits the reaction [[Betaine co-treated with Folic Acid co-treated with Choline co-treated with Vitamin B 12] results in increased positive regulation of glutathione peroxidase activity], in Blood (PMID 29129240)
- [Betaine co-treated with Folic Acid co-treated with Choline co-treated with Vitamin B 12] results in increased positive regulation of nitric-oxide synthase activity, in Chorioallantoic Membrane (PMID 29129240)
- [bisphenol A co-treated with [Betaine co-treated with Folic Acid co-treated with Choline co-treated with Vitamin B 12]] results in increased positive regulation of organ growth, in Placenta (PMID 29129240)
- [Betaine co-treated with Folic Acid co-treated with Choline co-treated with Vitamin B 12] results in increased positive regulation of superoxide dismutase activity, in Blood (PMID 29129240)
- [Betaine co-treated with Choline co-treated with Vitamin B 12 co-treated with Folic Acid] inhibits the reaction [bisphenol A results in decreased sucrose alpha-glucosidase activity], in Intestines, Jejunum (PMID 28445388)
